T-box(Trp) regulon
Staphylococcus saprophyticus subsp. saprophyticus ATCC 15305, RegPrecise 3

Biological process: Amino acid metabolism
Effector: Trp-tRNA
Regulator family: RF00230
Regulog: T-box(Trp) - Staphylococcaceae
Regulator type: RNA regulatory element
Size: 7 genes in 1 operons
Method: comparative genomics reconstruction; positions are relative to the first gene's start codon

Regulated operons:
- trpE-trpG-trpD-trpC-trpF-trpB-trpA. Element: TTAGAAAACAAAATG... at -233 (score 70.6). Genes: trpE (SSP1379): Anthranilate synthase, aminase component (EC 4.1.3.27) # TrpAa; trpG (SSP1378): Anthranilate synthase, amidotransferase component (EC 4.1.3.27) # TrpAb; trpD (SSP1377): Anthranilate phosphoribosyltransferase (EC 2.4.2.18); trpC (SSP1376): Indole-3-glycerol phosphate synthase (EC 4.1.1.48); trpF (SSP1375): Phosphoribosylanthranilate isomerase (EC 5.3.1.24); trpB (SSP1374): Tryptophan synthase beta chain (EC 4.2.1.20); trpA (SSP1373): Tryptophan synthase alpha chain (EC 4.2.1.20).
